Caption: Effect of H. pylori infection on levodopa absorption. (1) H. pylori infection induces gastroparesis by regulating the SCF/c-kit pathway, hereby further impeding levodopa absorption. (2) H. pylori infection obstructs the dissolution of levodopa under elevated pH conditions. (3) H. pylori infection leads to duodenal enterocolitis, which hampers levodopa absorption through LATs. Abbreviations: ICC: Interstitial cells of Cajal; SCF: stem cell factor. DGE: Delayed gastric emptying; LAT: L-type amino acid transporter
Paper: Helicobacter pylori infection and Parkinson’s Disease: etiology, pathogenesis and levodopa bioavailability. Bang-rong Wei, et al. Immun Ageing. 2024;21:1. PMC10759355, F3
Pathway figure: Helicobacter pylori infection and Parkinson’s Disease: etiology, pathogenesis and levodopa bioavailability
